Reaction: CO2 + methanofuran + 2 Ferredoxin (reduced) 2[4Fe-4S] = formyl-methanofuran b + 2 Ferredoxin (oxidized) 2[4Fe-4S] + H2O
Not balanced or not checked.

The same reaction in each source database:
- BiGG: H2O H2O + 2 Ferredoxin (oxidized) 2[4Fe-4S] + Formylmethanofuran b = CO2 CO2 + H+ + 2 Ferredoxin (reduced) 2[4Fe-4S] + Methanofuran b

Names: FMFD b

Source identifiers: BiGG FMFD_b
MetaNetX MNXR153589
